# LexA regulon

Organism: Janibacter sp. HTCC2649
Source: RegPrecise 3
Regulator type: Transcription factor
Regulation mode: repressor
Size: 6 genes in 3 operons
Method: comparative genomics reconstruction; positions are relative to the first gene's start codon

Regulated operons:
Operon recA-recX
  Site: TCGAACACGTGTTCGT at -194 (score 5.4)
  recA (JNB_05200): Recombinase A
  recX (JNB_05195): Regulatory protein RecX
Operon Achl_2045-JNB_01675-dnaE
  Site: TCGAACAGATGTTCGA at -80 (score 6)
  Achl_2045 (JNB_01670): Conserved hypothetical protein
  JNB_01675: Conserved hypothetical protein
  dnaE (JNB_01680): DNA polymerase III alpha subunit (EC 2.7.7.7)
Operon lexA
  Sites: TCGAAACGGTGTTCGA at -172 (score 5); TCGAACAGATGTTTGA at -103 (score 5.5)
  lexA (JNB_00180): SOS-response repressor and protease LexA (EC 3.4.21.88)

Biological process: SOS response
Effector: DNA damage
Regulator family: LexA
Regulator locus tag: JNB_00180
Regulog: LexA - Micrococcineae
